MNXR183547: 25/26-hydroxycholesterol 7alpha-hydroxylase

Reaction: Reduced flavin (MNXM728242) + O2 (MNXM735438) + 25-hydroxycholesterol (MNXM740834) = Flavin (MNXM729101) + 7alpha,25-dihydroxycholesterol (MNXM730753) + H2O (WATER)
Not balanced or not checked.
Compounds:
- Reduced flavin (MNXM728242; seedM:cpd21035), C12H11N4O2*, charge 0, SMILES [*]N1C2=CC(C)=C(C)C=C2NC2C(=O)NC(=O)N=C21
- O2 (MNXM735438; chebi:15379), O2, charge 0, SMILES O=O
- 25-hydroxycholesterol (MNXM740834; chebi:42977), C27H46O2, charge 0, SMILES C[C@H](CCCC(C)(C)O)[C@H]1CC[C@H]2[C@@H]3CC=C4C[C@@H](O)CC[C@]4(C)[C@H]3CC[C@]12C
- Flavin (MNXM729101; seedM:cpd11630), C12H9N4O2*, charge 0, SMILES [*]N1C2=CC(C)=C(C)C=C2N=C2C(=O)NC(=O)N=C21
- 7alpha,25-dihydroxycholesterol (MNXM730753; chebi:37623), C27H46O3, charge 0, SMILES C[C@H](CCCC(C)(C)O)[C@H]1CC[C@H]2[C@@H]3[C@H](O)C=C4C[C@@H](O)CC[C@]4(C)[C@H]3CC[C@]12C
- H2O (WATER; mnx:WATER), H2O, charge 0, SMILES [H]O[H]
EC numbers: 1.14.14.29 (25/26-hydroxycholesterol 7alpha-hydroxylase)

The same reaction in each source database:
- ModelSEED rxn40566: O2 + 25-Hydroxycholesterol + Reduced flavin = H2O + H+ + 7alpha,25-Dihydroxycholesterol + Flavin
